Organism: Homo sapiens
Type: enzyme
EC: 2.7.11.2
Location: Mitochondrion matrix
General function: Involved in ATP binding
Specific function: Inhibits the mitochondrial pyruvate dehydrogenase complex by phosphorylation of the E1 alpha subunit, thus contributing to the regulation of glucose metabolism
Domains: BCDHK_Adom3 (PF10436), HATPase_c (PF02518)

Associated metabolites:
Adenosine triphosphate; Phosphate; ADP

Pathways:
Fc Epsilon Receptor I Signaling in Mast Cells (SMP00358)

Gene Ontology:
Function: protein kinase activity; protein histidine kinase activity; two-component sensor activity; atp binding; adenyl ribonucleotide binding; adenyl nucleotide binding; purine nucleoside binding; nucleoside binding; kinase activity; transferase activity, transferring phosphorus-containing groups; transferase activity; binding; catalytic activity
Process: protein amino acid phosphorylation; peptidyl-histidine phosphorylation; phosphorylation; phosphate metabolic process; phosphorus metabolic process; signal transduction; regulation of cellular process; cellular metabolic process; regulation of biological process; biological regulation; metabolic process

References:
PMID 14702039, PMID 15489334, PMID 17683942, PMID 17344846, PMID 7499431

Protein: [Pyruvate dehydrogenase [lipoamide]] kinase isozyme 1, mitochondrial (gene PDK1, UniProt Q15118, HMDBP01172, locus 2q31.1); also called Pyruvate dehydrogenase kinase isoform 1